Organism: Kocuria rhizophila (strain ATCC 9341 / DSM 348 / NBRC 103217 / DC2201)

Sub-pathway: riboflavin from 2-hydroxy-3-oxobutyl phosphate and 5-amino-6-(D-ribitylamino)uracil
Step 1 of 2: 6,7-dimethyl-8-ribityllumazine synthase, gene ribH (KRH_11720), UniProt B2GGU6, EC 2.5.1.78
  (2S)-2-hydroxy-3-oxobutyl phosphate + 5-amino-6-(D-ribitylamino)uracil = 6,7-dimethyl-8-(1-D-ribityl)lumazine + phosphate + 2 H2O + H(+) [RHEA:26152]
  Evidence for the pathway: by sequence model

Pathway: riboflavin biosynthesis (cofactor biosynthesis) in Kocuria rhizophila (strain ATCC 9341 / DSM 348 / NBRC 103217 / DC2201).
